EC 3.5.4.23: blasticidin-S deaminase (BRENDA)
Reaction: blasticidin S + H2O = deaminohydroxyblasticidin S + NH3
Class: Hydrolases > Acting on carbon-nitrogen bonds, other than peptide bonds > In cyclic amidines
Synonyms: Bc S deaminase, blasticidin S deaminase, BSD, BS deaminase

Protein in Aspergillus terreus: NHL 5037 [Yamaguchi 1975]; S-712 (ATCC 28865) [Misato 1973, Kimura 1994]; studied in [Yamaguchi 1985, Yamaguchi 1986, Tamura 1995, Karremann 1998, Nakasako 1999, Fukuda 1999, Kimura 2000, Bugorsky 2008]; bsd (P0C2P0) [Kimura 2002, Kumasaka 2007]
Reaction and mechanism in Aspergillus terreus: blasticidin S + H2O = deaminohydroxyblasticidin S + NH3 (catalyses the deamination of the cytosine moiety of the antibiotics blasticidin S, cytomycin and acetylblasticidin S, Glu56 is required for catalysis, and Cys91 is required for structural maintenance) [Kimura 2000]; blasticidin S + H2O = deaminohydroxyblasticidin S + NH3 (the C-terminal flexible region appears to be directly involved in enzyme-substrate interaction facilitating the access of substrate to the active site, Tyr126, Trp128, and Gly130 are key residues) [Kimura 2002]
Natural substrates and products in Aspergillus terreus: blasticidin S + H2O -> deaminohydroxyblasticidin S + NH3 [Yamaguchi 1975, Misato 1973, Yamaguchi 1985, Yamaguchi 1986, Kimura 1994, Tamura 1995, Karremann 1998, Nakasako 1999, Fukuda 1999, Kimura 2000]
Substrates and products in Aspergillus terreus: acetylblasticidin S + H2O -> acetyldeaminohydroxyblasticidin S + NH3 [Yamaguchi 1975, Yamaguchi 1985, Yamaguchi 1986]; cytidine + H2O -> ? (only slightly deaminated) [Yamaguchi 1975]; cytomycin + H2O -> ? [Yamaguchi 1975, Misato 1973, Yamaguchi 1985, Yamaguchi 1986]; deoxycytidine + H2O -> ? (only slightly deaminated) [Yamaguchi 1975]; gougerotin + H2O -> ? (only slightly deaminated) [Yamaguchi 1975, Yamaguchi 1986]; cytosine, cytosinine, CMP, d-CMP, adenine, adenosine, AMP, guanine, guanosine, GMP or other purine bases or their nucleosides are no substrates [Yamaguchi 1975]; cytosine is no substrate [Misato 1973]; cytosine, cytidine, deoxycytidine, CMP, d-CMP or purine nucleosides are no substrates [Yamaguchi 1985]; pyrimidinoblasticidin S + H2O -> pyrimidinodeaminohydroxyblasticidin S + NH3 [Yamaguchi 1985, Yamaguchi 1986]; alanylcytosinine + H2O -> ? [Yamaguchi 1986]; blasticidin S methylester + H2O -> deaminohydroxyblasticidin S methylester + NH3 (only slightly deaminated) [Yamaguchi 1986]; cytidine + H2O -> ? [Yamaguchi 1986]; cytosinine + H2O -> ? (only slightly deaminated) [Yamaguchi 1986]; demethylblasticidin S + H2O -> ? [Yamaguchi 1986]; deoxycytidine + H2O -> ? [Yamaguchi 1986]; dihydroblasticidin S + H2O -> ? [Yamaguchi 1986]; dihydrocytomycin + H2O -> ? [Yamaguchi 1986]; cytosine, CMP, d-CMP, adenine, guanine and their nucleosides and nucleotides are no substrates [Yamaguchi 1986]; phenylalanylcytosinine + H2O -> ? [Yamaguchi 1986]; blasticidin S + H2O -> deaminohydroxyblasticidin S + NH3 [Kimura 2002, Kumasaka 2007]
Metals and ions in Aspergillus terreus: Zn2+ (tightly bound catalytic zinc, 1 zinc ion per subunit, enzyme contains the catalytic zinc-coordinating sequence motif, role in enzyme tetrameric structure stabilization and protein folding, overview) [Kimura 2000]; Zn2+ (tightly bound catalytic zinc, 1 zinc ion per subunit, coordinative role in enzyme tetrameric structure stabilization and protein folding, overview) [Kimura 2002]; Zn2+ (dependent, contains 1 Zn2+ per subunit) [Kumasaka 2007]
Activators (+) in Aspergillus terreus: 2-mercaptoethanol (protecting enzyme) [Yamaguchi 1975]; blasticidin S (produces far more enzyme when grown in presence) [Yamaguchi 1975]; Gougerotin (enzyme induced by) [Yamaguchi 1975, Yamaguchi 1986]; 2-mercaptoethanol (restores activity of pCMB treated enzyme up to 75%) [Yamaguchi 1985]; IPTG (inducer) [Kimura 1994]
Inhibitors (-) in Aspergillus terreus: CuCl2 [Yamaguchi 1975, Misato 1973]; HgCl2 [Yamaguchi 1975, Misato 1973]; p-chloromercuribenzoate [Yamaguchi 1975, Misato 1973, Yamaguchi 1985]; Fe2+ [Misato 1973]; Zn2+ [Misato 1973]; Rose bengal (0.01%, enzyme loses more than 80% of its activity, photooxidation) [Yamaguchi 1985]; 4-deaminohydroxycytomycin (competitive inhibition) [Yamaguchi 1986]; acetylcytosinine (competitive inhibition) [Yamaguchi 1986]; acetyldeaminohydroxyblasticidin S (competitive inhibition) [Yamaguchi 1986]; caproylcytosinine (competitive inhibition) [Yamaguchi 1986]; cytosinine (competitive inhibition) [Yamaguchi 1986]; deaminohydroxyblasticidin S (competitive inhibition) [Yamaguchi 1986]; deaminohydroxyblasticidin S methylester [Yamaguchi 1986]; deaminomercaptoblasticidin S (competitive inhibition) [Yamaguchi 1986]; dihydrocytomycin (competitive inhibition) [Yamaguchi 1986]; dihydrodeaminohydroxyblasticidin S (competitive inhibition) [Yamaguchi 1986]; pyrimidinodeaminohydroxyblasticidin S (competitive inhibition) [Yamaguchi 1986]; uracinine (competitive inhibition) [Yamaguchi 1986]; no inhibition by EDTA and o-phenanthroline [Kimura 2000]; p-Hydroxymercuriphenylsulfonic acid (leads to destabilization of the enzyme structure due to removal of required zinc) [Kimura 2000]; the wild-type and deletion mutant enzymes are highly resistant to protease digestions [Kimura 2002]
KM in Aspergillus terreus: 0.021 mM for blasticidin S [Yamaguchi 1985, Yamaguchi 1986, Kimura 1994]; 0.053 mM for pyrimidinoblasticidin S [Yamaguchi 1985]; 1 mM for blasticidin S (wild-type enzyme, 30°C) [Kimura 2002]; 8.1 mM for blasticidin S (deletion mutant DELTA130, 30°C) [Kimura 2002]; 9.6 mM for blasticidin S (deletion mutant DELTA129-130, 30°C) [Kimura 2002]; 20 mM for blasticidin S (deletion mutants DELTA128-130, DELTA127-130, DELTA126-130, 30°C) [Kimura 2002]
kcat in Aspergillus terreus: 71 s-1 for blasticidin S (deletion mutant DELTA126-130, 30°C) [Kimura 2002]; 320 s-1 for blasticidin S (deletion mutant DELTA127-130, 30°C) [Kimura 2002]; 390 s-1 for blasticidin S (deletion mutant DELTA128-130, 30°C) [Kimura 2002]; 770 s-1 for blasticidin S (wild-type enzyme, 30°C) [Kimura 2002]; 860 s-1 for blasticidin S (deletion mutant DELTA130, 30°C) [Kimura 2002]; 890 s-1 for blasticidin S (deletion mutant DELTA129-130, 30°C) [Kimura 2002]
Specific activity in Aspergillus terreus: 220.5 µmol/min/mg [Yamaguchi 1975]
Variants in Aspergillus terreus: C91A (site-directed mutagenesis, inactive mutant, gross perturbation of the enzyme structure) [Kimura 2000]; C91H (site-directed mutagenesis, inactive mutant, gross perturbation of the enzyme structure) [Kimura 2000]; C91S (site-directed mutagenesis, inactive mutant, gross perturbation of the enzyme structure) [Kimura 2000]; E56D (site-directed mutagenesis, inactive mutant) [Kimura 2000]; E56Q (site-directed mutagenesis, inactive mutant) [Kimura 2000]; construction of 5 C-terminal deletion mutants, i.e. DELTA130, DELTA126-130, DELTA127-130, DELTA128-130, and DELTA129-130 [Kimura 2002]; E56Q (marginally active) [Kumasaka 2007]; H48Q (no catalytic activity) [Kumasaka 2007]; R90K (has a similar structure to the native enzyme except for the tetramer interface region) [Kumasaka 2007]
Subunits in Aspergillus terreus: dimer [Kimura 1994]; tetramer [Nakasako 1999]; zinc has a role in enzyme tetrameric structure stabilization and protein folding [Kimura 2000]; tetramer (4 * 13000, SDS-PAGE) [Kimura 2000]; tetramer (4 * 13000, SDS-PAGE containing 15% SDS) [Kimura 2000]; the C-terminus of the enzyme is flexible [Kimura 2002]; tetramer (the 4 polypeptides are tightly coordinated to the structurally and catalytically important zinc atom of each subunit) [Kimura 2002]; homotetramer (x-ray crystallography) [Kumasaka 2007]
Molecular weight in Aspergillus terreus: 29600 Da (sedimentation analysis) [Yamaguchi 1975]; 30000 Da (SDS-PAGE) [Yamaguchi 1975]; 46000 Da (gel filtration) [Yamaguchi 1975]; 55000 Da (gel filtration, buffer without sodium chloride) [Yamaguchi 1975, Misato 1973]; 13470 Da (calculated from amino acid sequence) [Kimura 1994]; 13000 Da (SDS-PAGE, heat treatment) [Kimura 2000]; 13340 Da (recombinant enzyme, calculated by amino acid residues per subunit) [Kimura 2000]; 36000 Da (SDS-PAGE without heat treatment) [Kimura 2000]; 49000 Da (native PAGE) [Kimura 2000]; 49000 Da (recombinant wild-type enzyme, native PAGE) [Kimura 2000]; 52000 Da (ultracentrifugal sedimentation analysis) [Kimura 2000]; 54000 Da (gel filtration) [Kimura 2000]; 54000 Da (recombinant and native wild-type enzyme, gel filtration) [Kimura 2000]
pH optimum in Aspergillus terreus: 10 (Tris-HCl, glycinate or bicarbonate buffer) [Yamaguchi 1975]; 10-11.5 [Misato 1973]
pH range in Aspergillus terreus: 5-12 [Yamaguchi 1975]; 4-11 (retains original activity) [Yamaguchi 1985]
Temperature optimum in Aspergillus terreus: 60-70 °C [Yamaguchi 1975]; 35-70 °C [Misato 1973]
Temperature range in Aspergillus terreus: 20-80 °C [Yamaguchi 1975]
pH stability in Aspergillus terreus: 4.5 (rapid inactivation below) [Yamaguchi 1975]; 4-7 (inactivation below pH 4 for 1h, but stable below pH 7) [Misato 1973, Yamaguchi 1985]
Thermal stability in Aspergillus terreus: 60-80 °C (reaction proceeds most rapidly at 60-70°C, occurs only during a short initial period at 80°C) [Yamaguchi 1975]; 65 °C (half-lives of wild-type and mutant enzymes) [Kimura 2002]
Stability in Aspergillus terreus: unstable [Yamaguchi 1985]; the tetrameric enzyme form is very resistant against denaturation by SDS, 90% remaining activity at 2% SDS, diluted 10fold and incubated 2 h at room temperature [Kimura 2000]
Storage in Aspergillus terreus: -20°C, 50% glycerol 5 mM mercaptoethanol, no appreciable loss of activity after 3 months [Yamaguchi 1975]; -20°C, 40% glycerol-5 mM Tris-HCl buffer, pH 7.5, 5 mM 2-mercaptoethanol, no detectable loss of activity over a period of 3 months [Yamaguchi 1986]
Organic solvents in Aspergillus terreus: SDS (quite resistant to denaturation) [Kimura 2000]
Crystal structure in Aspergillus terreus: 2 types of crystals, thin plates and rhombic shapes [Nakasako 1999]; using 20% (w/v) PEG8000, 50 mM magnesium chloride, and 0.1 M sodium cacodylate at pH 7.0 as precipitant [Kumasaka 2007]
Cloning in Aspergillus terreus: bsd overexpressed in Escherichia coli BL 21 [Kimura 1994, Tamura 1995, Nakasako 1999, Fukuda 1999, Kimura 2000]; PCR amplification of the BSD gene, cloned from cDNA and expressed in Escherichia coli, also transformed into Schizosaccharomyces pombe and Pyricularia oryzae, P. oryzae could not be transformed with bsr, but with BSD [Kimura 1994, Fukuda 1999]; pTPBS1, Arabidopsis thaliana and Nicotiana tabacum transformed to blasicidin S resistance [Tamura 1995]; selectable marker for mammalian cells [Karremann 1998, Fukuda 1999]; recombinant enzyme overexpressed in Escherichia coli [Nakasako 1999]; plasmid pAUR123-BSD, transformation of industrial yeast Saccharomyces cerevisiae X-2180AB [Fukuda 1999]; overexpression of His-tagged wild-type and mutant enzymes in Escherichia coli BL21(DE3), Cys91 mutants are expressed in inclusion bodies [Kimura 2000]; expression of deletion mutants as soluble enzymes in Escherichia coli [Kimura 2002]; expressed in Escherichia coli [Kumasaka 2007]; generating of bicistronic vectors express both blastidicin S deaminase gene and a fusion gene consisting of a sarcomeric protein, selection with blasticidin S results in a relatively pure population of ES cell-derived cardiomycetes [Bugorsky 2008]
Purification in Aspergillus terreus: native enzyme from Aspergiluus terreus, recombinant His-tagged enzyme from Escherichia coli by nickel chelate affinity chromatography [Kimura 2000]
Renaturation in Aspergillus terreus: reconstitution of the enzyme after denaturation with guanidine-HCl, acid, or p-hydroxymercuriphenylsulfonic acid, using different divalent metal ions, renaturation of the enzyme is completely blocked in presence of 1 mM EDTA, refolding of recombinant Cys91 mutant enzymes from inclusion bodies [Kimura 2000]; wild-type and deletion mutant apoenzymes, prepared by zinc removal via EDTA, exhibit similar physical properties in thermodynamic refolding into the stable tetramer conformation, reconstitution with zinc [Kimura 2002]
Application in Aspergillus terreus: molecular biology (BSD gene will be useful as a new dominant selectable marker for eukaryotes, first sucessful transformation with a drug resistance gene originating from a eukaryote by selecting for detoxification of the drug) [Kimura 1994]; molecular biology (new selection marker for transformation of Arabidopsis thaliana and Nicotiana tabacum) [Tamura 1995]; molecular biology (generation of bicistronic expression vector mediating BSD resistance, blastidicin S selection of cells) [Bugorsky 2008]
Names used in Aspergillus terreus: Bc S deaminase [Yamaguchi 1975]; blasticidin S deaminase [Kimura 2000, Kimura 2002, Kumasaka 2007, Bugorsky 2008]; BSD [Kimura 2000, Kimura 2002, Kumasaka 2007, Bugorsky 2008]; BS deaminase [Kimura 2002]

Protein in Bacillus cereus: K55-S2 [Endo 1987]; studied in [Kamakura 1987, Kimura 2000]
Natural substrates and products in Bacillus cereus: blasticidin S + H2O -> deaminohydroxyblasticidin S + NH3 [Endo 1987, Kamakura 1987, Kimura 2000]
Substrates and products in Bacillus cereus: cytomycin + H2O -> ? [Endo 1987]; cytidine and arabinosylcytosine are no substrates [Endo 1987]
pH optimum in Bacillus cereus: 8-9 [Endo 1987]
Thermal stability in Bacillus cereus: 60 °C [Endo 1987]
Cloning in Bacillus cereus: pBSR8 with structural gene bsr cloned and expressed in both Escherichia coli JM109 and Bacillus subtilis 168 [Kamakura 1987]

Protein in Streptomyces lividans: studied in [Li 2013]
Natural substrates and products in Streptomyces lividans: blasticidin S + H2O -> deaminohydroxyblasticidin S + NH3 [Li 2013]
Substrates and products in Streptomyces lividans: 4-amino-1-(beta-D-glucuronosyl)pyrimidin-2(1H)-one + H2O -> 1-(beta-D-glucuronosyl)-4-hydroxypyrimidin-2(1H)-one (low activity) [Li 2013]; mildiomycin + H2O -> ? (low activity) [Li 2013]; the enzyme does not catalyze the deamination of CMP [Li 2013]
Cloning in Streptomyces lividans: expressed in Escherichia coli BL21(DE3)/pLysE cells [Li 2013]
Purification in Streptomyces lividans: HisTrap column chromatography, and gel filtration [Li 2013]
Names used in Streptomyces lividans: BSD [Li 2013]

Protein in Aspergillus terreus NHL 5037: NHL 5037 [Yamaguchi 1975]
Natural substrates and products in Aspergillus terreus NHL 5037: blasticidin S + H2O -> deaminohydroxyblasticidin S + NH3 [Yamaguchi 1975]
Substrates and products in Aspergillus terreus NHL 5037: acetylblasticidin S + H2O -> acetyldeaminohydroxyblasticidin S + NH3 [Yamaguchi 1975]; cytomycin + H2O -> ? [Yamaguchi 1975]; gougerotin + H2O -> ? (only slightly deaminated) [Yamaguchi 1975]; cytosine, cytosinine, CMP, d-CMP, adenine, adenosine, AMP, guanine, guanosine, GMP or other purine bases or their nucleosides are no substrates [Yamaguchi 1975]

Protein in Streptomyces lividans HXY16: studied in [Li 2013]
Natural substrates and products in Streptomyces lividans HXY16: blasticidin S + H2O -> deaminohydroxyblasticidin S + NH3 [Li 2013]
Substrates and products in Streptomyces lividans HXY16: 4-amino-1-(beta-D-glucuronosyl)pyrimidin-2(1H)-one + H2O -> 1-(beta-D-glucuronosyl)-4-hydroxypyrimidin-2(1H)-one (low activity) [Li 2013]; mildiomycin + H2O -> ? (low activity) [Li 2013]; the enzyme does not catalyze the deamination of CMP [Li 2013]

Protein in Bacillus cereus K55-S1: studied in [Endo 1987, Kamakura 1987]
Natural substrates and products in Bacillus cereus K55-S1: blasticidin S + H2O -> deaminohydroxyblasticidin S + NH3 [Endo 1987, Kamakura 1987]
Substrates and products in Bacillus cereus K55-S1: cytomycin + H2O -> ? [Endo 1987]; cytidine and arabinosylcytosine are no substrates [Endo 1987]

Protein in Bacillus cereus K55-S2: K55-S2 [Endo 1987]
Natural substrates and products in Bacillus cereus K55-S2: blasticidin S + H2O -> deaminohydroxyblasticidin S + NH3 [Endo 1987]
Substrates and products in Bacillus cereus K55-S2: cytomycin + H2O -> ? [Endo 1987]; cytidine and arabinosylcytosine are no substrates [Endo 1987]

Protein in Aspergillus fumigatus: NHL 5009 [Yamaguchi 1975]; studied in [Yamaguchi 1986]
Natural substrates and products in Aspergillus fumigatus: blasticidin S + H2O -> deaminohydroxyblasticidin S + NH3 [Yamaguchi 1975, Yamaguchi 1986]

Protein in Bacillus sp. (in: Bacteria): studied in [Yamaguchi 1986, Kimura 1994]
Natural substrates and products in Bacillus sp. (in: Bacteria): blasticidin S + H2O -> deaminohydroxyblasticidin S + NH3 [Yamaguchi 1986, Kimura 1994]
Cloning in Bacillus sp. (in: Bacteria): bsr gene employed as marker gene for Escherichia coli, Bacillus subtilis, Nicotiana tabacum, Rhizopus niveus and cultured mammalian cells [Kimura 1994]

Protein in Aspergillus flavipes / Aspergillus flavipes NHL 5013: NHL 5013 [Yamaguchi 1975]
Natural substrates and products in Aspergillus flavipes / Aspergillus flavipes NHL 5013: blasticidin S + H2O -> deaminohydroxyblasticidin S + NH3 [Yamaguchi 1975]

Protein in Aspergillus flavus: ATCC 9643 [Yamaguchi 1975]
Natural substrates and products in Aspergillus flavus: blasticidin S + H2O -> deaminohydroxyblasticidin S + NH3 [Yamaguchi 1975]

Protein in Aspergillus fumigatus NHL 5009: NHL 5009 [Yamaguchi 1975]
Natural substrates and products in Aspergillus fumigatus NHL 5009: blasticidin S + H2O -> deaminohydroxyblasticidin S + NH3 [Yamaguchi 1975]

Protein in Aspergillus ochraceus / Aspergillus ochraceus 67-MI-87: 67-MI-87 [Yamaguchi 1975]
Natural substrates and products in Aspergillus ochraceus / Aspergillus ochraceus 67-MI-87: blasticidin S + H2O -> deaminohydroxyblasticidin S + NH3 [Yamaguchi 1975]

Protein in Aspergillus ustus / Aspergillus ustus 1004: 1004 [Yamaguchi 1975]
Natural substrates and products in Aspergillus ustus / Aspergillus ustus 1004: blasticidin S + H2O -> deaminohydroxyblasticidin S + NH3 [Yamaguchi 1975]

Protein in Streptomyces sp.: studied in [Yamaguchi 1986]
Natural substrates and products in Streptomyces sp.: blasticidin S + H2O -> deaminohydroxyblasticidin S + NH3 [Yamaguchi 1986]

Protein in Aspergillus terreus S-712 / ATCC 28865: bsd (P0C2P0) [Kumasaka 2007]
Substrates and products in Aspergillus terreus S-712 / ATCC 28865: blasticidin S + H2O -> deaminohydroxyblasticidin S + NH3 [Kumasaka 2007]

Protein in Phaeodactylum tricornutum: studied in [Buck 2018]
Application in Phaeodactylum tricornutum: biotechnology (the enzyme is a selection marker for genetic transformation of the diatom Phaeodactylum tricornutum. An easy handle system of antibiotic selection with blasticidin-S and the resistance gene bsr in Phaeodactylum tricornutum is reported. Blasticidin-S works by blocking protein translation and therefore it is not expected to affect the genomic DNA of transformed cells. Especially for reverse genetics studies via genome editing, when phenotypes should be determined based on cell-linages with as less off-target genetic changes as possible, utilization of this antibiotic is a major improvement. Additionally, blasticidin-S selection can be used in combination with nourseothricin- and potentially also with Zeocin-resistant cells. This extension of the genetic toolbox can be useful for further molecular characterization or biotechnological application of the model diatom Phaeodactylum tricornutum and possibly for other species of diatoms) [Buck 2018]

References:
[Yamaguchi 1975] Yamaguchi, I.; Shibata, H.; Seto, H.; Misato, T. Isolation and purification of blasticidin S deaminase from Aspergillus terreus (1975), J. Antibiot., 28, 7-14.
[Misato 1973] Misato, T.; Yamaguchi, I. Blasticidin S deaminase production by Aspergillus (1973), Jpn. Kokai JP48099383 JP72-33359, , 19 pp.
[Yamaguchi 1985] Yamaguchi, I.; Misato, T. Active center and mode of reaction of blasticidin S deaminase (1985), Agric. Biol. Chem., 49, 3355-3361.
[Yamaguchi 1986] Yamaguchi, I.; Sheto, H.; Misato, T. Substrate binding by blasticidin S deaminase, an aminohydrolase for novel 4-aminopyrimidine nucleosides (1986), Pestic. Biochem. Physiol., 25, 54-62.
[Endo 1987] Endo, T.; Furuta, K.; Kaneko, A.; Katsiki, T.; Kobayashi, K. Inactivation of blasticidin S by Bacillus cereus. I. Inactivation mechanism (1987), J. Antibiot., 40, 1791-1793.
[Kamakura 1987] Kamakura, T.; Kobayashi, I.; Tanaka, T.; Yamaguchi, I.; Endo, T. Cloning and expression of a new structuralgene for blasticidin S deaminase, a nucleoside aminohydrolase (1987), Agric. Biol. Chem., 51, 3165-3168.
[Kimura 1994] Kimura, M.; Kamakura, T.; Tao, Q.Z.; Kaneko, I.; Yamaguchi, I. Cloning of the blasticidin S deaminase from Aspergillus terreus and its use as a selectable marker for Schizosaccharomyces pombe and Pyricularia oryzae (1994), Mol. Gen. Genet., 242, 121-129.
[Tamura 1995] Tamura, K.; Kimura, M.; Yamaguchi, I. Blasticidin S deaminase gene(BSD): a new selection marker gene for tranformation of arabidopsis thaliana and Nicotiana tabacum (1995), Biosci. Biotechnol. Biochem., 59, 2336-2338.
[Karremann 1998] Karremann, C. New positive/negative selectable markers for mammalian cells on the basis of blasticidin deaminase-thymidine kinase fusions (1998), Nucleic Acids Res., 26, 2508-2510.
[Nakasako 1999] Nakasako, M.; Kimura, M.; Yamaguchi, I. Crystallization and preliminary X-ray diffraction studies of blasticidin S deaminase from Aspergillus terreus (1999), Acta Crystallogr. Sect. D, 55, 547-548.
[Fukuda 1999] Fukuda, H.; Kizaki, Y. A new transformation system of Saccharomyces cerevisiae with blasticidin S deaminase gene (1999), Biotechnol. Lett., 21, 969-971.
[Kimura 2000] Kimura, M.; Sekido, S.; Isogai, Y.; Yamaguchi, I. Expression, purification, and characterization of blasticidin S deaminase (BSD) from Aspergillus terreus: The role of catalytic zinc in enzyme structure (2000), J. Biochem., 127, 955-963.
[Kimura 2002] Kimura, M.; Furuichi, M.; Yamamoto, M.; Kumasaka, T.; Mizuno, H.; Miyano, M.; Yamaguchi, I. The flexible C-terminal region of Aspergillus terreus blasticidin S deaminase: identification of its functional roles with deletion enzymes (2002), Biochem. Biophys. Res. Commun., 290, 421-426.
[Kumasaka 2007] Kumasaka, T.; Yamamoto, M.; Furuichi, M.; Nakasako, M.; Teh, A.H.; Kimura, M.; Yamaguchi, I.; Ueki, T. Crystal structures of blasticidin S deaminase (BSD): implications for dynamic properties of catalytic zinc (2007), J. Biol. Chem., 282, 37103-37111.
[Bugorsky 2008] Bugorsky, R.; Perriard, J.C.; Vassalli, G. Genetic selection system allowing monitoring of myofibrillogenesis in living cardiomyocytes derived from mouse embryonic stem cells (2008), Eur. J. Histochem., 52, 1-10.
[Li 2013] Li, L.; Wu, J.; Deng, Z.; Zabriskie, T.M.; He, X. Streptomyces lividans blasticidin S deaminase and its application in engineering a blasticidin S-producing strain for ease of genetic manipulation (2013), Appl. Environ. Microbiol., 79, 2349-2357.
[Buck 2018] Buck, J.M.; Rio Bartulos, C.; Gruber, A.; Kroth, P.G. Blasticidin-S deaminase, a new selection marker for genetic transformation of the diatom Phaeodactylum tricornutum (2018), PeerJ, 6, e5884 .